Organism: Homo sapiens

Regulation collected from pathway and interaction resources:
Signalling regulators without a cited paper, each activates [this gene product]: NFKB1, RELA [Wang]
AR (Androgen receptor) regulates transcription of [this gene product] [HTRIdb; PMID 20610535]

Intercellular roles and location: cell surface, ecm, intracellular, transmembrane, transmembrane predicted

Target: CUZD1
Identifier: Q86UP6
Protein name: CUB and zona pellucida-like domain-containing protein 1